MNXR133042: aldehyde dehydrogenase (NAD(+))

Reaction: NADH + 5-Nitro-1-naphthoate + H(+) = 5-Nitro-1-naphthaldehyde + NAD(+) + H2O
Mass and charge balanced.
Compounds:
- NADH (MNXM10; chebi:57945), C21H27N7O14P2, charge -2, SMILES NC(=O)C1=CN([C@@H]2O[C@H](COP(=O)([O-])OP(=O)([O-])OC[C@H]3O[C@@H](N4C=NC5=C4N=CN=C5N)[C@H](O)[C@@H]3O)[C@@H](O)[C@H]2O)C=CC1
- 5-Nitro-1-naphthoate (MNXM166569; sabiorkM:20935), C11H7NO4, charge 0, SMILES O=C(O)C1=CC=CC2=C1C=CC=C2[N+](=O)[O-]
- H(+) (MNXM1; mnx:PROTON), H, charge 1, SMILES [H+]
- 5-Nitro-1-naphthaldehyde (MNXM166568; sabiorkM:20934), C11H7NO3, charge 0, SMILES O=CC1=C2C=CC=C([N+](=O)[O-])C2=CC=C1
- NAD(+) (MNXM8; chebi:57540), C21H26N7O14P2, charge -1, SMILES NC(=O)C1=CC=C[N+]([C@@H]2O[C@H](COP(=O)([O-])OP(=O)([O-])OC[C@H]3O[C@@H](N4C=NC5=C4N=CN=C5N)[C@H](O)[C@@H]3O)[C@@H](O)[C@H]2O)=C1
- H2O (WATER; mnx:WATER), H2O, charge 0, SMILES [H]O[H]
EC numbers: 1.2.1.3 (aldehyde dehydrogenase (NAD(+)))

The same reaction in each source database:
- SABIO-RK 6904: NAD+ + H2O + 5-Nitro-1-naphthaldehyde = NADH + H+ + 5-Nitro-1-naphthoate
